Organism: Escherichia coli K-12 MG1655
EC: 3.4.24.-
Location: Periplasm
General function: Involved in serine-type endopeptidase activity
Specific function: Involved in the removal of murein from the sacculus. May also facilitate integration of nascent murein strands into the sacculus by cleaving the peptide bonds between neighboring strands in mature murein

## Reactions
Water + three disacharide linked murein units (tetrapeptide crosslinked tetrapeptide (A2pm->D-ala) & tetrapeptide corsslinked tetrapeptide (A2pm->D-ala)) (middle of chain) => three disacharide linked murein units (tetrapeptide crosslinked tetrapeptide (A2pm->D-ala), one uncrosslinked tetrapaptide) (middle of chain)
Water + two disacharide linked murein units, pentapeptide crosslinked tetrapeptide (A2pm->D-ala) (middle of chain) => two linked disacharide pentapeptide and tetrapeptide murein units (uncrosslinked, middle of chain)
Water + two disacharide linked murein units, tetrapeptide corsslinked tetrapeptide (A2pm->D-ala) (middle of chain) => two linked disacharide tetrapeptide murein units (uncrosslinked, middle of chain)
Water + two disacharide linked murein units, tripeptide crosslinked tetrapeptide (A2pm->D-ala) (middle of chain) => two linked disacharide tetrapeptide and tripeptide murein units (uncrosslinked, middle of chain)

## Metabolites
Water

## Gene Ontology
Component: cell part; outer membrane-bounded periplasmic space; periplasmic space
Function: catalytic activity; endopeptidase activity; hydrolase activity; peptidase activity; peptidase activity, acting on L-amino acid peptides; serine-type endopeptidase activity
Process: macromolecule metabolic process; metabolic process; protein metabolic process; proteolysis

## References
PMID 9278503, PMID 16738553, PMID 2187143, PMID 15292190, PMID 9205837

Protein: Penicillin-insensitive murein endopeptidase (mepA, b2328, UniProt P0C0T5); also called D-alanyl-D-alanine-endopeptidase, DD-endopeptidase